androstan-3-ol
Rattus norvegicus, Comparative Toxicogenomics Database, MeSH C000658

Androstan-3-ol binds to protein:
- Ar (PMID 14565775)

Androstan-3-ol results in decreased activity of protein alternative form:
- Nr1i3 (PMID 21778469)

Interactions in context:
- androstan-3-ol inhibits the reaction [Clotrimazole results in increased activity of NR1I3 protein mutant form] (PMID 21778469)
- Clotrimazole inhibits the reaction [androstan-3-ol results in decreased activity of NR1I3 protein alternative form] (PMID 21778469)
